VTC heterotetrameric complex
Organism: Saccharomyces cerevisiae S288C
Source: CYC2008 curated catalogue

Subunits:
- VTC1
- VTC2
- VTC3
- VTC4

Method: Affinity Capture-MS
References: PMID 11823419